Pheromone a factor receptor (STE3, UniProt P06783)

Organism: Saccharomyces cerevisiae S288C

Function:
Receptor for a factor pheromone; couples to MAP kinase cascade to mediate pheromone response; transcribed in alpha cells and required for mating by alpha cells, ligand bound receptors endocytosed and recycled to the plasma membrane; GPCR. - SGD

Regulation:
Mating hormone A-factor 1 activates (+) Pheromone a factor receptor
Pheromone a factor receptor activates (+) Guanine nucleotide-binding protein alpha-1 subunit